Relations of Homo sapiens BAAT in Comparative Toxicogenomics Database, through Pathway Commons

BAAT is affected by (-)-epigallocatechin 3-gallate [PMID 22079256]; 1-naphthyl isothiocyanate [PMID 27344345]; 17beta-estradiol [PMID 20106945, 21632981]; 2,3,7,8-tetrachlorodibenzodioxine [PMID 19770486, 20106945, 21215274, 21632981, 29452137]; O-methyleugenol [PMID 32234424]; S-(1,2-dichlorovinyl)-L-cysteine [PMID 35811015]; aflatoxin B1 [PMID 19770486, 20106945, 22100608]; aristolochic acid A [PMID 33212167]; atazanavir sulfate [PMID 33819548]; benzo[a]pyrene [PMID 19770486, 22178795, 32234424]; chenodeoxycholic acid [PMID 27174168, 33819548]; cisplatin [PMID 27392435]; copper(II) sulfate [PMID 19549813]; cyclosporin A [PMID 19770486, 20106945, 23830897, 25562108, 32253466, 33819548]; deoxycholic acid [PMID 33819548]; dicrotophos [PMID 28302478]; glycochenodeoxycholic acid [PMID 33819548]; glycocholic acid [PMID 33819548]; glycodeoxycholic acid [PMID 33819548]; lipopolysaccharide [PMID 35811015]; nefazodone [PMID 33819548]; ochratoxin A [PMID 30008028]; paracetamol [PMID 18544908, 29067470, 29246445, 33819548]; pentanal [PMID 26079696]; perfluorononanoic acid [PMID 32588087].
BAAT is affected by perfluorooctane-1-sulfonic acid [PMID 19429403, 32253466]; perfluorooctanoic acid [PMID 17681415, 18467677, 19162173, 19429403, 32253466]; picoxystrobin [PMID 33512557]; poly(ethylene glycol) [PMID 24888373]; potassium bromate [PMID 30008028]; potassium chromate [PMID 22079256]; propanal [PMID 26079696]; pyrrolizidine alkaloid [PMID 26100227]; quercetin [PMID 21632981]; rotenone [PMID 29955902]; senecionine [PMID 24641316, 26100227]; tartrazine [PMID 33819548]; urethane [PMID 28818685]; valproic acid [PMID 29154799]; zoledronic acid [PMID 24714768].